Curated chemical-gene interactions, Comparative Toxicogenomics Database
Organism: Gallus gallus

The compound results in increased expression of mRNA:
- APOV1, AVD, CTSD, ELOVL2, MT4, ORM1, VTG2 (PMID 35138540)
- CPT1A, CYP1A4, FGA, MAT1A, PDK4, VCAM1 (PMID 33465250)

The compound results in decreased expression of mRNA:
- AVD, IGF1, THRSP (PMID 33465250)

Effects on cell and tissue processes:
- the compound results in increased negative regulation of ATP biosynthetic process, in Hepatocytes, Cell Line, Tumor, Spheroids, Cellular (PMID 35138540)

Compound: 4-hydroxyphenyl 4-isopropoxyphenylsulfone (MeSH C000613560)
